Fatty acid elongation (KEGG pathway; reactions matched in BKMS-react)

1. (S)-3-hydroxyacyl-CoA + NAD+ = 3-oxoacyl-CoA + NADH + H+
   enzyme: long-chain-3-hydroxyacyl-CoA dehydrogenase (EC 1.1.1.211) [Homo sapiens HADHA; Mus musculus Hadha]; 3-hydroxyacyl-CoA dehydrogenase (EC 1.1.1.35) [Homo sapiens EHHADH, HSD17B10, HADH; Mus musculus Ehhadh, Hsd17b10, Hadh; Escherichia coli K-12 fadB, fadJ; Arabidopsis thaliana AIM1, MFP2; Bacillus subtilis subsp. subtilis str. 168 fadN]; acetoacetyl-CoA reductase (EC 1.1.1.36);  (EC 1.1.1.M19)
   note: general reaction   the enzyme ec 1.1.1.35 has broad specificity to acyl chain-length, while ec 1.1.1.211 is long-chain specific; natural substrates, generic
   ids: KEGG R01778; MetaCyc OHACYL-COA-DEHYDROG-RXN,RXN66-485; BRENDA BR29255,BS370795,BS394813
2. myristoyl-CoA + acetyl-CoA = CoA + 3-oxopalmitoyl-CoA
   enzyme: acetyl-CoA C-myristoyltransferase (EC 2.3.1.155) [Homo sapiens SCP2, ACAA1; Mus musculus Scp2, Acaa1a, Acaa1b]; acetyl-CoA C-acyltransferase (EC 2.3.1.16) [Homo sapiens HADHB, SCP2, ACAA1, ACAA2; Mus musculus Hadhb, Scp2, Acaa1a, Acaa1b, Acaa2; Saccharomyces cerevisiae S288C POT1; Escherichia coli K-12 fadA, fadI; Arabidopsis thaliana KAT1, PED1, KAT5; Bacillus subtilis subsp. subtilis str. 168 fadA]
   note: natural substrates
   ids: KEGG R03991; MetaCyc 2.3.1.155-RXN,RXN-16560; SABIO-RK 3726; BRENDA BR29472
3. (3S)-3-hydroxyacyl-CoA = trans-2(or 3)-enoyl-CoA + H2O
   enzyme: enoyl-CoA hydratase 2 (EC 4.2.1.119) [Homo sapiens HSD17B4; Mus musculus Hsd17b4; Saccharomyces cerevisiae S288C FOX2; Arabidopsis thaliana ECH2]; very-long-chain (3R)-3-hydroxyacyl-CoA dehydratase (EC 4.2.1.134) [Homo sapiens HACD1, HACD2, HACD3, HACD4; Mus musculus Hacd1, Hacd2, Hacd3, Hacd4; Saccharomyces cerevisiae S288C PHS1; Arabidopsis thaliana PAS2]; enoyl-CoA hydratase (EC 4.2.1.17) [Homo sapiens HADHA, ECHS1, EHHADH; Mus musculus Hadha, Echs1, Ehhadh; Escherichia coli K-12 fadB, fadJ, paaF; Arabidopsis thaliana AIM1, ECHIA, At4g16800, MFP2; Bacillus subtilis subsp. subtilis str. 168 fadB]; medium-chain-enoyl-CoA hydratase (EC 4.2.1.74); no enzyme assigned
   note: natural substrates, generic
   ids: KEGG R02685; MetaCyc ENOYL-COA-HYDRAT-RXN,RXN-19190,RXN-7699; BRENDA BR3387,BR48986,BS406348,BS419277
4. acyl-CoA + NADP+ = trans-2,3-dehydroacyl-CoA + NADPH + H+
   enzyme: trans-2-enoyl-CoA reductase (NADPH) (EC 1.3.1.38) [Homo sapiens PECR; Mus musculus Pecr]; trans-2-enoyl-CoA reductase (NAD+) (EC 1.3.1.44); acyl-CoA dehydrogenase (NADP+) (EC 1.3.1.8)
   note: general reaction; natural substrates, generic
   ids: KEGG R00385,R07162; MetaCyc ACYL-COA-DEHYDROGENASE-NADP+-RXN; BRENDA BR36819
5. acyl-CoA + acetyl-CoA = CoA + 3-oxoacyl-CoA
   enzyme: acetyl-CoA C-acyltransferase (EC 2.3.1.16) [Homo sapiens HADHB, SCP2, ACAA1, ACAA2; Mus musculus Hadhb, Scp2, Acaa1a, Acaa1b, Acaa2; Saccharomyces cerevisiae S288C POT1; Escherichia coli K-12 fadA, fadI; Arabidopsis thaliana KAT1, PED1, KAT5; Bacillus subtilis subsp. subtilis str. 168 fadA]
   note: general reaction; natural substrates, generic
   ids: KEGG R00391; MetaCyc RXN-20153; BRENDA BR44009
6. palmitoyl-CoA + H2O = CoA + palmitate
   enzyme: carboxylesterase (EC 3.1.1.1) [Homo sapiens CES1, CES2, CES3, CES5A, OVCA2; Mus musculus Ces1c, Ces1d, Ces1e, Ces1f, Ces1, Ces3a, Ces3b, Ces5a, Ovca2; Escherichia coli K-12 frsA; Arabidopsis thaliana CXE11, CXE12, CXE13, CXE16, CXE17, CXE18, CXE1, CXE20, CXE2, CXE3, CXE4, CXE5; Bacillus subtilis subsp. subtilis str. 168 est, nap, ybfK]; acylglycerol lipase (EC 3.1.1.23) [Homo sapiens ABHD12, ABHD2, ABHD6, ABHD16A, LIPE, MGLL; Mus musculus Abhd12, Abhd2, Abhd6, Abhd16a, Lipe, Mgll; Saccharomyces cerevisiae S288C MGL2, YJU3]; lysophospholipase (EC 3.1.1.5) [Homo sapiens LIPC, ASPG, PLA2G4A, PLA2G4B, PLA2G4C, PLA2G15, PLB1, PNPLA6, PNPLA7, PNPLA8, PLA2G6; Mus musculus Lipc, Aspg, Pla2g4a, Pla2g4b, Pla2g4c, Pla2g15, Plb1, Pnpla6, Pnpla7, Pnpla8, Pla2g6; Saccharomyces cerevisiae S288C NTE1, PLB1, PLB2, PLB3; Escherichia coli K-12 pldB, tesA];  (EC 3.1.2); acetyl-CoA hydrolase (EC 3.1.2.1) [Homo sapiens ACOT12, ACOT8, ACAA2; Mus musculus Acot12, Acot8, Acaa2; Saccharomyces cerevisiae S288C ACH1, EAT1]; palmitoyl-CoA hydrolase (EC 3.1.2.2) [Homo sapiens ACOT11, ACOT13, ACOT1, ACOT2, ACOT4, ACOT8, ACOT9, BAAT, ACOT7, MBLAC2, PLA2G6, PPT1; Mus musculus Acot11, Acot13, Acot1, Acot2, Acot3, Acot5, Acot8, Acot9, Baat, Acot7, Mblac2, Pla2g6; Saccharomyces cerevisiae S288C TES1; Escherichia coli K-12 tesA; Arabidopsis thaliana ACH2]; acyl-CoA hydrolase (EC 3.1.2.20) [Saccharomyces cerevisiae S288C ATF1; Escherichia coli K-12 tesB, yigI; Arabidopsis thaliana CNTE1, ACH2]; palmitoyl[protein] hydrolase (EC 3.1.2.22) [Homo sapiens ABHD17A, ABHD17B, ABHD17C, ABHD10, CLN5, CPT1C, DESI1, DESI2, LYPLA1, LYPLA2, LYPLAL1, PPT1; Mus musculus Abhd17a, Abhd17b, Abhd17c, Abhd10, Cln5, Cpt1c, Desi1, Desi2, Lypla1, Lypla2, Lyplal1, Ppt1; Saccharomyces cerevisiae S288C YLR118C]; phenylacetyl-CoA hydrolase (EC 3.1.2.25); acetyl-CoA C-acyltransferase (EC 2.3.1.16) [Homo sapiens HADHB, SCP2, ACAA1, ACAA2; Mus musculus Hadhb, Scp2, Acaa1a, Acaa1b, Acaa2; Saccharomyces cerevisiae S288C POT1; Escherichia coli K-12 fadA, fadI; Arabidopsis thaliana KAT1, PED1, KAT5; Bacillus subtilis subsp. subtilis str. 168 fadA]
   note: natural substrates
   ids: KEGG R01274,R08174; MetaCyc PALMITOYL-COA-HYDROLASE-RXN,RXN-16395,RXN-9624; SABIO-RK 1490,6573; BRENDA BR48147,BS115468
7. a long-chain (S)-3-hydroxyacyl-CoA + NAD+ = a long-chain 3-oxoacyl-CoA + NADH + H+
   enzyme: long-chain-3-hydroxyacyl-CoA dehydrogenase (EC 1.1.1.211) [Homo sapiens HADHA; Mus musculus Hadha]; 3-hydroxyacyl-CoA dehydrogenase (EC 1.1.1.35) [Homo sapiens EHHADH, HSD17B10, HADH; Mus musculus Ehhadh, Hsd17b10, Hadh; Escherichia coli K-12 fadB, fadJ; Arabidopsis thaliana AIM1, MFP2; Bacillus subtilis subsp. subtilis str. 168 fadN]
   note: natural substrates
   ids: KEGG R04737; MetaCyc 1.1.1.211-RXN,RXN-14271; SABIO-RK 4393; BRENDA BR50824
8. 3-ketooctanoyl-CoA + NADH = (S)-3-hydroxyoctanoyl-CoA + NAD+
   enzyme: long-chain-3-hydroxyacyl-CoA dehydrogenase (EC 1.1.1.211) [Homo sapiens HADHA; Mus musculus Hadha]; 3-hydroxyacyl-CoA dehydrogenase (EC 1.1.1.35) [Homo sapiens EHHADH, HSD17B10, HADH; Mus musculus Ehhadh, Hsd17b10, Hadh; Escherichia coli K-12 fadB, fadJ; Arabidopsis thaliana AIM1, MFP2; Bacillus subtilis subsp. subtilis str. 168 fadN]
   note: natural substrates
   ids: KEGG R04745; MetaCyc RXN-20679; SABIO-RK 4401; BRENDA BS188060
9. (S)-3-hydroxyhexanoyl-CoA + NAD+ = 3-oxohexanoyl-CoA + NADH + H+
   enzyme: long-chain-3-hydroxyacyl-CoA dehydrogenase (EC 1.1.1.211) [Homo sapiens HADHA; Mus musculus Hadha]; 3-hydroxyacyl-CoA dehydrogenase (EC 1.1.1.35) [Homo sapiens EHHADH, HSD17B10, HADH; Mus musculus Ehhadh, Hsd17b10, Hadh; Escherichia coli K-12 fadB, fadJ; Arabidopsis thaliana AIM1, MFP2; Bacillus subtilis subsp. subtilis str. 168 fadN]
   note: natural substrates
   ids: KEGG R04748; MetaCyc RXN-12570; SABIO-RK 4404; BRENDA BS188067
10. (S)-3-hydroxydecanoyl-CoA + NAD+ = 3-ketodecanoyl-CoA + NADH
   enzyme: long-chain-3-hydroxyacyl-CoA dehydrogenase (EC 1.1.1.211) [Homo sapiens HADHA; Mus musculus Hadha]; 3-hydroxyacyl-CoA dehydrogenase (EC 1.1.1.35) [Homo sapiens EHHADH, HSD17B10, HADH; Mus musculus Ehhadh, Hsd17b10, Hadh; Escherichia coli K-12 fadB, fadJ; Arabidopsis thaliana AIM1, MFP2; Bacillus subtilis subsp. subtilis str. 168 fadN]
   note: natural substrates
   ids: KEGG R04743; MetaCyc RXN-12490; SABIO-RK 4399; BRENDA BS188068
11. 3-oxooctanoyl-CoA + CoA = acetyl-CoA + hexanoyl-CoA
   enzyme: acetyl-CoA C-myristoyltransferase (EC 2.3.1.155) [Homo sapiens SCP2, ACAA1; Mus musculus Scp2, Acaa1a, Acaa1b]; acetyl-CoA C-acyltransferase (EC 2.3.1.16) [Homo sapiens HADHB, SCP2, ACAA1, ACAA2; Mus musculus Hadhb, Scp2, Acaa1a, Acaa1b, Acaa2; Saccharomyces cerevisiae S288C POT1; Escherichia coli K-12 fadA, fadI; Arabidopsis thaliana KAT1, PED1, KAT5; Bacillus subtilis subsp. subtilis str. 168 fadA]
   note: natural substrates
   ids: KEGG R04747; MetaCyc RXN-14277; SABIO-RK 4403; BRENDA BS189545
12. 3-oxodecanoyl-CoA + CoA = acetyl-CoA + octanoyl-CoA
   enzyme: acetyl-CoA C-myristoyltransferase (EC 2.3.1.155) [Homo sapiens SCP2, ACAA1; Mus musculus Scp2, Acaa1a, Acaa1b]; acetyl-CoA C-acyltransferase (EC 2.3.1.16) [Homo sapiens HADHB, SCP2, ACAA1, ACAA2; Mus musculus Hadhb, Scp2, Acaa1a, Acaa1b, Acaa2; Saccharomyces cerevisiae S288C POT1; Escherichia coli K-12 fadA, fadI; Arabidopsis thaliana KAT1, PED1, KAT5; Bacillus subtilis subsp. subtilis str. 168 fadA]
   note: natural substrates
   ids: KEGG R03778; MetaCyc RXN-13617; SABIO-RK 3537; BRENDA BS189546
13. trans-2-hexenoyl-CoA + H2O = (3S)-3-hydroxyhexanoyl-CoA
   enzyme: short-chain-enoyl-CoA hydratase (EC 4.2.1.150); enoyl-CoA hydratase (EC 4.2.1.17) [Homo sapiens HADHA, ECHS1, EHHADH; Mus musculus Hadha, Echs1, Ehhadh; Escherichia coli K-12 fadB, fadJ, paaF; Arabidopsis thaliana AIM1, ECHIA, At4g16800, MFP2; Bacillus subtilis subsp. subtilis str. 168 fadB]; medium-chain-enoyl-CoA hydratase (EC 4.2.1.74)
   note: natural substrates
   ids: KEGG R04749; MetaCyc RXN-12567; SABIO-RK 4405; BRENDA BS2101
14. trans-2-hexenoyl-CoA + NADPH = hexanoyl-CoA + NADP+
   enzyme: enoyl-[acyl-carrier-protein] reductase (NADPH, Si-specific) (EC 1.3.1.10); enoyl-[acyl-carrier-protein] reductase (NADPH) (EC 1.3.1.104) [Homo sapiens MECR; Mus musculus Mecr; Saccharomyces cerevisiae S288C ETR1; Arabidopsis thaliana At3g45770; Bacillus subtilis subsp. subtilis str. 168 fabL]; trans-2-enoyl-CoA reductase (NADPH) (EC 1.3.1.38) [Homo sapiens PECR; Mus musculus Pecr]; trans-2-enoyl-CoA reductase (NAD+) (EC 1.3.1.44); acyl-CoA dehydrogenase (NADP+) (EC 1.3.1.8)
   note: natural substrates
   ids: KEGG R06985; SABIO-RK 7658; BRENDA BS258524
15. trans-2-octenoyl-CoA + H2O = (3S)-3-hydroxyoctanoyl-CoA
   enzyme: enoyl-CoA hydratase (EC 4.2.1.17) [Homo sapiens HADHA, ECHS1, EHHADH; Mus musculus Hadha, Echs1, Ehhadh; Escherichia coli K-12 fadB, fadJ, paaF; Arabidopsis thaliana AIM1, ECHIA, At4g16800, MFP2; Bacillus subtilis subsp. subtilis str. 168 fadB]; medium-chain-enoyl-CoA hydratase (EC 4.2.1.74)
   note: Acts in the reverse direction. With cis-compounds, yields (3R)-3-hydroxyacyl-CoA. cf. EC 4.2.1.74 long-chain-enoyl-CoA hydratase.; natural substrates
   ids: KEGG R04746; MetaCyc RXN-20678; SABIO-RK 4402; BRENDA BS2102
16. trans-2-octenoyl-CoA + NADPH = octanoyl-CoA + NADP+
   enzyme: enoyl-[acyl-carrier-protein] reductase (NADPH, Si-specific) (EC 1.3.1.10); enoyl-[acyl-carrier-protein] reductase (NADPH) (EC 1.3.1.104) [Homo sapiens MECR; Mus musculus Mecr; Saccharomyces cerevisiae S288C ETR1; Arabidopsis thaliana At3g45770; Bacillus subtilis subsp. subtilis str. 168 fabL]; trans-2-enoyl-CoA reductase (NADPH) (EC 1.3.1.38) [Homo sapiens PECR; Mus musculus Pecr]; acyl-CoA dehydrogenase (NADP+) (EC 1.3.1.8)
   note: natural substrates
   ids: KEGG R03776; SABIO-RK 8001,8991; BRENDA BS258525
17. trans-2-decenoyl-CoA + H2O = (3S)-3-hydroxydecanoyl-CoA
   enzyme: enoyl-CoA hydratase (EC 4.2.1.17) [Homo sapiens HADHA, ECHS1, EHHADH; Mus musculus Hadha, Echs1, Ehhadh; Escherichia coli K-12 fadB, fadJ, paaF; Arabidopsis thaliana AIM1, ECHIA, At4g16800, MFP2; Bacillus subtilis subsp. subtilis str. 168 fadB]; medium-chain-enoyl-CoA hydratase (EC 4.2.1.74)
   note: Acts in the reverse direction. With cis-compounds, yields (3R)-3-hydroxyacyl-CoA. cf. EC 4.2.1.74 long-chain-enoyl-CoA hydratase.; natural substrates
   ids: KEGG R04744; MetaCyc RXN-13616; SABIO-RK 4400; BRENDA BS2103
18. trans-2-decenoyl-CoA + NADPH = decanoyl-CoA + NADP+
   enzyme: enoyl-[acyl-carrier-protein] reductase (NADPH) (EC 1.3.1.104) [Homo sapiens MECR; Mus musculus Mecr; Saccharomyces cerevisiae S288C ETR1; Arabidopsis thaliana At3g45770; Bacillus subtilis subsp. subtilis str. 168 fabL]; trans-2-enoyl-CoA reductase (NADPH) (EC 1.3.1.38) [Homo sapiens PECR; Mus musculus Pecr]; acyl-CoA dehydrogenase (NADP+) (EC 1.3.1.8)
   note: natural substrates
   ids: KEGG R04753; SABIO-RK 4409; BRENDA BS258527
19. trans-2-dodecenoyl-CoA + H2O = (3S)-3-hydroxydodecanoyl-CoA
   enzyme: enoyl-CoA hydratase (EC 4.2.1.17) [Homo sapiens HADHA, ECHS1, EHHADH; Mus musculus Hadha, Echs1, Ehhadh; Escherichia coli K-12 fadB, fadJ, paaF; Arabidopsis thaliana AIM1, ECHIA, At4g16800, MFP2; Bacillus subtilis subsp. subtilis str. 168 fadB]; medium-chain-enoyl-CoA hydratase (EC 4.2.1.74)
   note: natural substrates
   ids: KEGG R04170; MetaCyc RXN-20675; SABIO-RK 3890; BRENDA BS2104
20. trans-2-tetradecenoyl-CoA + H2O = (3S)-3-hydroxytetradecanoyl-CoA
   enzyme: enoyl-CoA hydratase (EC 4.2.1.17) [Homo sapiens HADHA, ECHS1, EHHADH; Mus musculus Hadha, Echs1, Ehhadh; Escherichia coli K-12 fadB, fadJ, paaF; Arabidopsis thaliana AIM1, ECHIA, At4g16800, MFP2; Bacillus subtilis subsp. subtilis str. 168 fadB]; medium-chain-enoyl-CoA hydratase (EC 4.2.1.74)
   note: natural substrates
   ids: KEGG R04740; MetaCyc RXN-14273; SABIO-RK 4396; BRENDA BS2105
21. 2-trans-hexadecenoyl-CoA + NADPH = hexadecanoyl CoA + NADP+
   enzyme: enoyl-[acyl-carrier-protein] reductase (NADPH) (EC 1.3.1.104) [Homo sapiens MECR; Mus musculus Mecr; Saccharomyces cerevisiae S288C ETR1; Arabidopsis thaliana At3g45770; Bacillus subtilis subsp. subtilis str. 168 fabL]; trans-2-enoyl-CoA reductase (NADPH) (EC 1.3.1.38) [Homo sapiens PECR; Mus musculus Pecr]; acyl-CoA dehydrogenase (NADP+) (EC 1.3.1.8); very-long-chain enoyl-CoA reductase (EC 1.3.1.93) [Homo sapiens TECR; Mus musculus Tecr; Saccharomyces cerevisiae S288C TSC13; Arabidopsis thaliana ECR]
   note: natural substrates
   ids: KEGG R01278; MetaCyc RXN-14194; SABIO-RK 1494; BRENDA BS258627
22. trans-2-hexadecenoyl-CoA + H2O = (3S)-hydroxyhexadecanoyl-CoA
   enzyme: enoyl-CoA hydratase (EC 4.2.1.17) [Homo sapiens HADHA, ECHS1, EHHADH; Mus musculus Hadha, Echs1, Ehhadh; Escherichia coli K-12 fadB, fadJ, paaF; Arabidopsis thaliana AIM1, ECHIA, At4g16800, MFP2; Bacillus subtilis subsp. subtilis str. 168 fadB]; medium-chain-enoyl-CoA hydratase (EC 4.2.1.74)
   note: natural substrates
   ids: KEGG R04738; MetaCyc LONG-CHAIN-ENOYL-COA-HYDRATASE-RXN,RXN-14272; SABIO-RK 4394; BRENDA BS406780
23. 2-trans-dodecenoyl-CoA + NADPH = dodecanoyl-CoA + NADP+
   enzyme: enoyl-[acyl-carrier-protein] reductase (NADPH, Si-specific) (EC 1.3.1.10); enoyl-[acyl-carrier-protein] reductase (NADPH) (EC 1.3.1.104) [Homo sapiens MECR; Mus musculus Mecr; Saccharomyces cerevisiae S288C ETR1; Arabidopsis thaliana At3g45770; Bacillus subtilis subsp. subtilis str. 168 fabL]; trans-2-enoyl-CoA reductase (NADPH) (EC 1.3.1.38) [Homo sapiens PECR; Mus musculus Pecr]; enoyl-[acyl-carrier-protein] reductase (NADPH, Re-specific) (EC 1.3.1.39) [Homo sapiens FASN; Mus musculus Fasn]; acyl-CoA dehydrogenase (NADP+) (EC 1.3.1.8)
   note: natural substrates
   ids: KEGG R03856; SABIO-RK 3606,8000; BRENDA BS258634
24. 2-trans-tetradecenoyl-CoA + NADPH = tetradecanoyl-CoA + NADP+
   enzyme: enoyl-[acyl-carrier-protein] reductase (NADPH) (EC 1.3.1.104) [Homo sapiens MECR; Mus musculus Mecr; Saccharomyces cerevisiae S288C ETR1; Arabidopsis thaliana At3g45770; Bacillus subtilis subsp. subtilis str. 168 fabL]; trans-2-enoyl-CoA reductase (NADPH) (EC 1.3.1.38) [Homo sapiens PECR; Mus musculus Pecr]; acyl-CoA dehydrogenase (NADP+) (EC 1.3.1.8)
   note: natural substrates
   ids: KEGG R03989; SABIO-RK 3724; BRENDA BS258642
25. (S)-3-Hydroxytetradecanoyl-CoA + NAD+ <=> 3-Oxotetradecanoyl-CoA + NADH
   enzyme: no enzyme assigned; long-chain-3-hydroxyacyl-CoA dehydrogenase (EC 1.1.1.211) [Homo sapiens HADHA; Mus musculus Hadha]; 3-hydroxyacyl-CoA dehydrogenase (EC 1.1.1.35) [Homo sapiens EHHADH, HSD17B10, HADH; Mus musculus Ehhadh, Hsd17b10, Hadh; Escherichia coli K-12 fadB, fadJ; Arabidopsis thaliana AIM1, MFP2; Bacillus subtilis subsp. subtilis str. 168 fadN]
   note: natural substrates
   ids: KEGG R04739; MetaCyc RXN-12507; SABIO-RK 4395
26. Lauroyl-CoA + Acetyl-CoA <=> CoA + 3-Oxotetradecanoyl-CoA
   enzyme: acetyl-CoA C-acyltransferase (EC 2.3.1.16) [Homo sapiens HADHB, SCP2, ACAA1, ACAA2; Mus musculus Hadhb, Scp2, Acaa1a, Acaa1b, Acaa2; Saccharomyces cerevisiae S288C POT1; Escherichia coli K-12 fadA, fadI; Arabidopsis thaliana KAT1, PED1, KAT5; Bacillus subtilis subsp. subtilis str. 168 fadA]
   note: natural substrates
   ids: KEGG R03858; MetaCyc RXN-14268
27. (S)-3-Hydroxydodecanoyl-CoA + NAD+ <=> 3-Oxododecanoyl-CoA + NADH + H+
   enzyme: long-chain-3-hydroxyacyl-CoA dehydrogenase (EC 1.1.1.211) [Homo sapiens HADHA; Mus musculus Hadha]; 3-hydroxyacyl-CoA dehydrogenase (EC 1.1.1.35) [Homo sapiens EHHADH, HSD17B10, HADH; Mus musculus Ehhadh, Hsd17b10, Hadh; Escherichia coli K-12 fadB, fadJ; Arabidopsis thaliana AIM1, MFP2; Bacillus subtilis subsp. subtilis str. 168 fadN]
   note: natural substrates
   ids: KEGG R04741; MetaCyc RXN-20676
28. 3-oxohexanoyl-CoA + CoA = acetyl-CoA + butyryl-CoA
   enzyme: acetyl-CoA C-myristoyltransferase (EC 2.3.1.155) [Homo sapiens SCP2, ACAA1; Mus musculus Scp2, Acaa1a, Acaa1b]; acetyl-CoA C-acyltransferase (EC 2.3.1.16) [Homo sapiens HADHB, SCP2, ACAA1, ACAA2; Mus musculus Hadhb, Scp2, Acaa1a, Acaa1b, Acaa2; Saccharomyces cerevisiae S288C POT1; Escherichia coli K-12 fadA, fadI; Arabidopsis thaliana KAT1, PED1, KAT5; Bacillus subtilis subsp. subtilis str. 168 fadA]; acetyl-CoA C-acetyltransferase (EC 2.3.1.9) [Homo sapiens ACAT2, ACAA1, ACAT1, ACAA2; Mus musculus Acat2, Acaa1a, Acaa1b, Acat1, Acaa2; Saccharomyces cerevisiae S288C ERG10; Escherichia coli K-12 atoB, yqeF; Arabidopsis thaliana ACCT1, ACCT2; Bacillus subtilis subsp. subtilis str. 168 mmgA]
   note: natural substrates
   ids: KEGG R01177; MetaCyc RXN-12565; SABIO-RK 1414; BRENDA BS189544
29. 3-oxododecanoyl-CoA + CoA = acetyl-CoA + decanoyl-CoA
   enzyme: acetyl-CoA C-myristoyltransferase (EC 2.3.1.155) [Homo sapiens SCP2, ACAA1; Mus musculus Scp2, Acaa1a, Acaa1b]; acetyl-CoA C-acyltransferase (EC 2.3.1.16) [Homo sapiens HADHB, SCP2, ACAA1, ACAA2; Mus musculus Hadhb, Scp2, Acaa1a, Acaa1b, Acaa2; Saccharomyces cerevisiae S288C POT1; Escherichia coli K-12 fadA, fadI; Arabidopsis thaliana KAT1, PED1, KAT5; Bacillus subtilis subsp. subtilis str. 168 fadA]
   note: natural substrates
   ids: KEGG R04742; MetaCyc RXN-14274; SABIO-RK 4398; BRENDA BS189547
Gene names in square brackets are Swiss-Prot proteins with that EC number.